Compound: 3-Aminoisobutyric acid
KEGG compound C05145
Also called: 3-Aminoisobutanoate; 3-Amino-2-methylpropanoate

## Properties
* Formula: C4H9NO2
* Exact mass: 103.0633
* Mol weight: 103.12

## Classification
* Compounds with biological roles > Peptides > Amino acids > Other amino acids
* Lipids > FA  Fatty acyls > FA01 Fatty Acids and Conjugates > FA0110 Amino fatty acids

## Cross-references
* CAS: 144-90-1
* PubChem: 7563
* ChEBI: 27389
* LIPIDMAPS: LMFA01100054
* NIKKAJI: J79.462G
